Pathway figure: Diagram showing the updated pattern of cellular signal transduction of ET and ABA with emphasis on the involvement of MAPs kinase in Arabidopsis thaliana
Paper: Emerging Roles of Mitogen-Activated Protein Kinase Signaling Pathways in the Regulation of Fruit Ripening and Postharvest Quality. Juan Jin, et al. Int J Mol Sci. 2024 Mar;25(5). PMC10931667, F2

Caption: Diagram showing the updated pattern of cellular signal transduction of ET and ABA with emphasis on the involvement of MAPs kinase in Arabidopsis thaliana. (a) Signal transduction of ET. ET perception by its receptors acts to inhibit CTR1, a Raf-like MAP3K. There exist two signaling pathways downstream of CTR1, i.e., the EIN2 pathway, which acts to control the nuclear accumulation of the EIN3/EIL protein, the core TFs controlling the expression of ET-responsive genes; another is the MAPK signaling pathway, where the MKK7/9-MPK3/6 module acts to link CTR1 with EIN3/EIL. In addition, MPK3/6 act to stabilize ACS via phosphorylation, thereby regulating ET biosynthesis. Noteworthily, MPK3/6 can be also activated by a variety of biotic/abiotic signals. Consequently, the MAPK signaling pathway functions in both mediating ET signal transduction and biotic/abiotic signals modulate ET production. (b) Signal transduction of ABA. ABA perception by its receptors acts to inhibit PP2C, clade-A type-2C protein phosphatases. Besides directly targeting SnRK2s, PP2C may also directly target several MAPs kinases, such as MAP3K17/18. In addition, a large number of MAPs kinases, such as MKK1/3/4/5 and MPK1/2/3/6/7/9/12/14, were reported to be involved in ABA signaling, ultimately regulating a variety of biological processes, such as stomatal movement, seed germination, root growth and abiotic/biotic responses
